Organism: Salmonella dublin (strain CT_02021853)

Sub-pathway: D-glyceraldehyde 3-phosphate and acetaldehyde from 2-deoxy-alpha-D-ribose 1-phosphate
Step 1 of 2: Phosphopentomutase, gene deoB (SeD_A4984), UniProt B5FTC7, EC 5.4.2.7
  2-deoxy-alpha-D-ribose 1-phosphate = 2-deoxy-D-ribose 5-phosphate [RHEA:27658]
  alpha-D-ribose 1-phosphate = D-ribose 5-phosphate [RHEA:18793]
  Cofactors: Mn(2+)
  Location: Cytoplasm
  Function: Isomerase that catalyzes the conversion of deoxy-ribose 1-phosphate (dRib-1-P) and ribose 1-phosphate (Rib-1-P) to deoxy-ribose 5-phosphate (dRib-5-P) and ribose 5-phosphate (Rib-5-P), respectively.
  Evidence for the pathway: by sequence model
Step 2 of 2: Deoxyribose-phosphate aldolase, gene deoC (SeD_A4982), UniProt B5FTC5, EC 4.1.2.4
  2-deoxy-D-ribose 5-phosphate = D-glyceraldehyde 3-phosphate + acetaldehyde [RHEA:12821]
  Location: Cytoplasm
  Evidence for the pathway: by sequence model

Pathway: 2-deoxy-D-ribose 1-phosphate degradation (carbohydrate degradation) in Salmonella dublin (strain CT_02021853).
